MSN4 regulon (part 1 of 2)
Saccharomyces cerevisiae S288c, YEASTRACT+

Systematic name: YKL062W
Product: stress-responsive transcriptional activator MSN4
Targets: 2481 genes: 1260 with DNA binding evidence, 1619 with expression evidence, 398 with both
Sign: positive means that the factor raises the gene's expression

EMSA (direct evidence; Herrero 1999, PMID 10510295). Strain S288c. Condition: Yeasts were grown on 1% (w}v) yeast extract and 2% (w}v) peptone supplemented with 3% (v}v) ethanol (YEPE) at 28 °C until the OD600nm reached 1.0 (early log phase). Genes bound (1):
GLK1

Chip-on-chip (direct evidence; Workman 2006, PMID 16709784). Strain S288c. Genes bound (14):
TPS2, TSA2, IZH1, YER189W, YRF1-2, OLE1, ARN1, MMF1, PCL7, NEO1, MTD1, DCS2, FIT2, YER188C-A

Chip-on-chip (direct evidence; Ni 2009, PMID 19487574). Strain S288c. Condition: SD medium + NaCl 0,6M 30'. Genes bound (18):
SEO1, FLO9, SRD1, EMA35, YGL262W, ARN2, YHR214W, IRC24, HYR1, IMA4, HXT9, ANB1, CYC1, AIF1, COS10, YAR066W, YCL074W, YCL075W

ChIP (direct evidence; Kahana 2010, PMID 20739709). Strain S288c. Condition: SA (minimal no glucose) medium. Genes bound (1):
IME1

ChIP (direct evidence; Martínez-Montañés 2013, PMID 23435728). Strain S288c. Condition: salt stress (NaCl shock). Genes bound (8):
RTN2, PDR15, PHM8, YHR022C, SPS100, SIP18, GRE1, AQY1

lacZ - wt vs mutant promoter sequence (direct evidence; Pautasso 2014, PMID 24530423). Strain S288c. Condition: Heat shock. Genes positively regulated (1):
TPK1

ChIP (direct evidence; Ha 2014, PMID 24981510). Strain S288c. Genes bound (1):
PNC1

RT-PCR - wt vs mutant promoter sequence (direct evidence; MacDiarmid 2016, PMID 27432887). Strain S288c. Condition: SD medium + 20 min at 39oC. Genes positively regulated (1):
UBI4

EMSA (direct evidence; Yadav 2016, PMID 27637775). Strain S288c. Genes bound (1):
AYR1

EMSA (direct evidence; Estruch 1993, PMID 8321194). Strain S288c. Condition: in vitro. Genes bound (1):
SUC2

EMSA (direct evidence; Sagee 1998, PMID 9528770). Strain S288c. Condition: Minimal medium; mid-log phase. Genes bound (1):
IME1

Chip-on-chip (direct evidence; Lee 2002, PMID 12399584). Strain S288c. Condition: YPD medium; mid-log phase. Genes bound (93):
VBA3, YCL065W, SEC7, NVJ3, SCC2, ADR1, PCF11, VPS74, YDR544C, YRF1-1, YEL077C, YEL073C, AFG1, RPN3, RPS8B, SSA4, YER189W, YRF1-2, RPL2A, YGL159W, IMO32, ENV11, VPS62, YGR210C, RIE1,
PUP2, COS6, ARN2, ERC1, PIH1, IRE1, NAM8, RTC3, MSR1, YIL177C, PAU14, YIL174W, HIS5, MMF1, PCL7, YJL225C, LAA1, BUD19, HSP150, IBA57, YKL225W, YKL223W, MSN4, YLL067C, ISA1,
HSP104, YLR162W, SHH4, PBA1, LSM3, MRPL4, PAU4, YLR462W, YLR464W, YRF1-4, COS3, YML131W, PGA3, SML1, PAH1, YNL338W, YNL337W, COS1, DDI2, NIS1, APJ1, RIO1, IRC13, DFR1, ESA1,
YRF1-7, RAD53, PRP46, YPL150W, SSE1, RDS3, RPL11A, FHL1, YTH1, MAY24, ATG13, ARR3, YBL109W, YBL108W, YBR071W, RDH54, PFF1, IST2

Chip-on-chip (direct evidence; Harbison 2004, PMID 15343339). Strain S288c. Genes bound (130):
TYR1, POP7, PEX32, ALG7, GPX2, HSP30, YCR022C, HMRA2, GUD1, AIM6, ARF1, AIT1, RPN4, RAD57, YDR010C, SNQ2, YDR042C, YDR061W, OCA6, DOS2, TVP23, YDR102C, STE5, MKC7, TAF12,
MNN10, HSP78, EXG2, TRR1, TRP4, TSA2, YDR455C, TOM1, VPS52, URC2, YEL010W, PRP22, MEI4, YER066C-A, MOT2, OCH1, KSS1, YGR050C, ENV11, UPF3, CTT1, NNF2, BTN2, TDH3, TRX2,
CRM1, SLH1, YGR272C, UPA1, CBP2, SOD2, YHK8, RPF1, GRE3, LIN1, REC104, SAP185, CAL4, KCH1, ILM1, MDH1, OSI1, MRS4, DYN1, RHO4, CCP1, GPT2, AYT1, SSA2, NRS1,
YLR108C, AHP1, YSH1, YLR302C, COX14, ATR1, VAN1, CUE4, TSL1, TSA1, ERG6, YAP1, STB4, YMR086C-A, PDL32, ATP25, YMR172C-A, DDR48, YMR173W-A, FPY1, TAF7, MTF1, YMR315W, ZWF1, YGP1,
FPR1, YNL134C, SIS1, LST8, RLP7, DOM34, CSS3, DDR2, ROD1, ISU2, HER1, MCP1, WTM2, OYE3, DAP1, NOP53, RNY1, ROX1, CTR1, SGE1, SSA1, EFB1, SEA4, IAI11, YBR012C,
YBR013C, YDR098C-B, YDR098C-A, LYS20, YDR210C-D

Chip-on-chip (direct evidence; Harbison 2004, PMID 15343339). Strain S288c. Condition: YPD medium; mid-log phase. Genes bound (56):
IPT1, SNF11, AFR1, PCF11, IVY1, YDR544C, YRF1-1, YEL077C, SSA4, YER189W, YRF1-2, RPL2A, GSC2, YRF1-3, YHR033W, PIH1, NEL1, RTC3, MSR1, YIL177C, PAU14, YIL175W, YIL174W, VTH1, MMF1,
PCL7, YJL225C, BUD19, HSP104, MRPL4, YLR462W, YLR463C, YLR464W, YLR465C, YRF1-4, YRF1-5, YML131W, PGA3, CMP2, ASI1, YMR119W-A, PAH1, HOR7, YNL337W, DFR1, YRF1-7, RPL7B, PRP46, YPL150W, RPL11A,
PRE2, YPR202W, YPR203W, YBL108W, HSP26, PFF1

ChIP-seq (direct evidence; Kuang 2017, PMID 28949295). Strain BY5764. Condition: YPD 30.C. Genes bound (1060):
NHP6B, YBR090C, FES1, VID24, SND3, CYC8, RAD16, LYS2, YBR116C, TEF2, MUD1, HSL7, YBR134W, CKS1, TBS1, APD1, AMN1, TOS1, YSY6, EXO5, RPS6B, RPS9B, YBR190W, PYC2, PCS60,
TDP1, OM14, SSH1, YBR284W, SUL1, MAL33, MAL31, MAL32, PDI1, YCL041C, YCL042W, GLK1, GID7, AGP1, KCC4, LEU2, NFS1, YCP4, CIT2, YCR006C, ADY2, ADP1, PGK1, YCR013C, PMP1,
YCR025C, RPS14A, YCR064C, BUD31, HCM1, ATG15, CPR4, TUP1, YCR085W, CSM1, YCR102C, SOR2, HXT15, SSB1, YDL228C, HBT1, FMP45, YDL221W, CDC13, PRR2, UGA4, RPL35A, INH1, GLT1, UGA3,
RGT2, STF1, YDL129W, PCL2, RPL31A, BRE1, AHK1, PSA1, KNH1, STP4, SIT4, NAT1, PRM7, BSC1, DIA3, GPD1, RPN4, NOP1, SLX5, NTH1, YRB1, YDR008C, GAL3, YDR010C, SNQ2,
RPL4B, PSF1, ATG31, SES1, MRH1, LYS14, ENA1, RSM10, NRG1, CDC34, PST1, YDR061W, RPS13, RRG1, IPT1, SNF11, TPS2, SED1, SHU2, DNF2, YDR094W, YDR095C, GIS1, YDR133C, CCW22,
CTH1, GIR2, ENT5, YDR154C, CPR1, RPA14, YDR157W, HSP42, SND1, YDR187C, CCT6, UME6, MSS4, GCD6, AHA1, YDR215C, ADR1, YDR222W, RTN1, LYS4, AMD2, TRS23, VHS1, HSP78, YAP6,
SWM1, YDR274C, TLD1, PMP3, MTH1, YDR278C, DPL1, GIC2, YSP2, YDR327W, YDR341C, HXT7, HXT6, YDR344C, HXT3, SDH6, ARO10, YRA1, COI1, RPP2B, NKP1, ATO3, EFT2, YDR396W, NCB2,
HPT1, URH1, RPB7, MRP20, PDR15, APT2, YDR442W, SSN2, YHP1, PPN1, RIB3, PAC11, PKH1, YDR491C, IZH1, PUF6, ITR1, PLM2, SAM2, GMC1, GNP1, SMT3, API2, SNA2, RBA50,
YDR535C, STL1, YDR543C, YDR544C, YRF1-1, YEL077C, HXT13, PRB1, HHY1, GLY1, YEL045C, IES6, UTR2, RAD23, ANP1, UTR5, HYP2, MTC7, MCM3, PMP2, GTT3, GCN4, MIT1, TIR1, AFG3,
SPC25, ISC1, ARB1, PHM8, ACA1, HIS1, FCY2, GPP2, THO1, ICL1, ALD5, DOT6, MET6, YER091C-A, IES5, PUP3, RAD51, RPS8B, SSA4, LSM4, DSE1, RSP5, YER137C, FTR1, LSM5,
PEA2, SPI1, YER158C, CCA1, RPH1, TOG1, PUG1, YER189W, YFL064C, YFL063W, ACT1, RPO41, RIM15, YFL032W, HAC1, FRS2, LPD1, SMX2, MDJ1, YFL015C, HSP12, IES1, MIC19, DCV1, IGD1,
YFR018C, FAB1, CDC14, PTR3, RRT5, RPL29, QCR6, PHO4, HXK1, HXK2, VRG4, POX1, STR3, SUT1, RRT6, TIP20, SOH1, SCS3, MET13, NAB2, RPL28, YGL102C, YGK1, TOS8, PUS2,
PYC1, OLE1, PNC1, VIR1, PDR1, ERG4, LEU1, PMA1, BRP1, SNU71, MSB2, MTL1, IMO32, GSC2, YGR035C, BUD9, TFC4, UFD1, YGR050C, YGR051C, FMP48, MUP1, ERG25, YGR067C, ART5,
PIL1, PDC6, MEP1, YGR122W, TPO2, BTN2, ECL1, MTR3, NSR1, YGR160W, RTS3, CRH1, TDH3, PCT1, YCH1, ADE3, YGR210C, ZPR1, SMI1, BNS1, MIC26, YAP1802, MPC3, MGA1, RIE1,
ENO1, RAD2, HUA1, YGR269W, YTA7, SCW4, BIO2, YRF1-3, YHL041W, SBP1, RPL8A, OCA5, WSC4, RIM101, SNF6, RIM4, STE20, SHU1, MRP4, OSH7, ERG11, SOD2, ERC1, YHR033W, SRB2,
NCP1, YHK8, CUP1-1, YHR054C, CUP1-2, SSZ1, TRM5, PCL5, HXT4, AHT1, HXT5, SPL2, ARO9, RPL42B, DCD1, YHR145C, YAP1801, MPC2, YHR173C, ENO2, CTR2, STB5, OYE2, GND1, RPS4B,
YHR214W, IMD2, YHR217C, YHR218W, YIL177C, IMA3, SOA1, YIL141W, AXL2, TAO3, MET18, SIM1, POG1, RPI1, RHO3, PFK26, MOB1, XBP1, YIL100W, SGA1, LYS12, RGI2, VHR1, YIL055C, YIL054W,
GPP1, RPL34B, IRR1, RPL2B, RPR2, YIR016W, MET28, YAP5, YIR020C, YIR020W-A, LYS1, YIR044C, YJL225C, IMA4, HXT9, IMA5, YJL215C, HXT8, OPT1, YJL211C, PEX2, ELO1, CDC6, RPS14B, HSP150,
CIS3, INO1, YJL152W, SNA3, YJL150W, RPA34, MRS3, YJL119C, YJL118W, PHO86, NCA3, ASF1, GSH1, LSB6, YJL027C, RNR2, TDH2, MET3, BNA1, SSC1, TAH11, ANB1, CYC1, IME1, RPL43B,
SFC1, SOD1, ADO1, RSM7, YJR115W, JHD2, DMO1, ATP2, IBA57, RPS5, YJR124C, RSF2, YJR128W, TTI2, MET5, IML1, RPS4A, HXT16, SOR1, YJR162C, YKL225W, JEN1, URA1, PTK1, ACP1,
DPH2, CNB1, FAT3, MTR2, ASH1, YKL153W, GPM1, DBR1, SDH1, PGM1, OAC1, RAD27, ABF1, HAP4, YKL097C, CWP2, CWP1, YKL063C, MSN4, FBA1, NUP120, TMA19, DEF1, YKL053W, ASK1,
SFK1, MMO1, PHD1, IXR1, YKL031W, YKL030W, MAE1, TFA1, ATP7, PUT3, LAC1, CAP1, PRY2, GAP1, YKR040C, YKR041W, UTH1, SHB17, KTR2, TFA2, BET3, MET1, YKR075C, TRZ1, MTD1,
PTR2, PCK1, YLL065W, YCT1, UBI4, TPO1, ISA1, HSP104, SSA2, KNS1, PUF3, YEH1, AAT2, TRX1, PDC1, SPT8, ERG3, MNL2, SHM2, GAL2, IOC2, KIN2, CCW12, YLR111W, YLR112W,
HOG1, SLS1, RRN5, PUT1, YLR156W, YLR159W, YLR161W, YLR162W, TAG1, IDP2, SAM1, CDC42, YEF3, SSP120, YLR255C, HAP1, YLR278C, YLR279W, YLR280C, RSO55, PUT7, EXG1, MET17, ACO1, YLR326W,
TMA10, MID2, FKS1, TAL1, ILV5, FBP1, BDF1, YLR400W, YLR462W, YRF1-5, YML133C, NDI1, YML119W, YML101C-A, CUE4, TSL1, PRE8, RPM2, YML089C, UFO1, SML1, IMD4, CYB2, YOX1, ERG6,
MIN4, YAP1, PLB1, HXT2, YMR013W-A, BUD22, ERG5, SOK2, SPO20, EIS1, YMR031W-A, HOF1, MSN2, MCM1, FAR3, ARG7, RIM9, NAT4, MOT3, YMR082C, ADH3, LAF1, YMR103C, SPG4, ILV2,
ASC1, ADE17, RPL15B, YMR122C, NCW1, POM152, GID8, YMR135W-A, GAT2, RPS16A, FDO1, NDE1, YMR173W-A, PAI3, HSC82, MRPS17, GCV2, YMR194C-A, ICY1, CLN1, PFK2, YMR206W, SKY1, GUA1, CUS1,
YHM2, RPL20A, ADG3, YMR245W, HOR7, SCS7, HAS1, TDA1, LCB1, PRC1, YME2, ADH2, SCW10, FKS3, YMR306C-A, GAS1, NIP1, UPA2, YMR315W, YMR326C, YRF1-6, YNL338W, YNL337W, TOS6, CLA4,
PCL1, SEC21, YNL285W, WSC2, POP3, MET2, YNL276C, BOR1, NRD1, RAD50, SUI1, SLA2, ZWF1, NAR1, PDR16, ELA1, SSB2, YNL208W, YNL194C, YNL193W, NPR1, RHO5, YNL179C, RPS3, MRPL22,
MDG1, APC1, YGP1, PGA2, ALF1, LSM7, MPF1, YNL143C, MEP2, AAH1, YNL134C, DCP2, MLS1, DBP2, LEU4, MET4, RPL16B, RPL9B, SUN4, AQR1, YDJ1, MTQ1, IDH1, NCE103, PBI2,
ASI3, SIS1, LST8, CIT1, ATO2, TIM23, RCF2, BIO5, BIO4, BIO3, YNR064C, YNR077C, IMA2, HXT11, HPF1, RPL25, MDH2, TRM13, HRP1, RPS19A, RPL18A, MDY2, SHR5, ZEO1, PKH2,
ADH1, YOL085C, PHM7, IRA2, BRX1, MDM20, MAM3, GPD2, ARG1, DDR2, MIM1, LAG2, TSR4, DIS3, TAT2, PLB3, CSI2, STI1, HMS1, RSB1, YOR050C, RPL3, YNG1, CYT1, YOR082C,
WHI5, LPX1, TCB1, YVC1, TMA46, RKI1, NUP1, KTR1, RGS2, RPO31, RPT5, IDH2, PDR5, PUP1, PET123, YOR203W, DED1, WTM1, DFR1, ENV9, SRL1, YOR268C, PAC1, FSF1, YTM1,
SNF2, YPK9, RAX1, YOR302W, CPA1, ISW2, MCH5, DGK1, RPL20B, YOR314W-A, SFG1, FAA1, YOR318C, FRT1, MYO2, SNC2, PDR10, YOR342C, YOR343C, TYE7, PYK2, PUT4, CIN1, RAD17, RPS12,
NDD1, NUD1, ALD4, GDH1, YOR376W, FDH1, YRF1-7, CLN2, BBP1, ATG41, CIN2, HSP82, YAR1, USV1, CET1, MMT2, GUP2, CUP9, OYE3, DAP1, SVS1, PRM4, KIP2, GIP3, ISU1,
RPL5, SPO19, CAR1, RPS9A, YPL080C, RPL21B, YPL068C, HTC1, YPL062W, ALD6, MFM1, PDR12, SUR1, LCL1, SKS1, YPL025C, RMI1, IRC15, SWI1, LSP1, HAA1, SUT2, CMR3, APL4, CSR2,
GLN1, VMA13, ERV2, IRC16, YPR039W, TIP41, THP3, MCM16, NHP6A, YPR053C, SMK1, YPR063C, YPR064W, ROX1, TKL1, TEF1, GRS2, FHL1, YPR126C, YPR127W, ASN1, NCE102, YPR150W, SUE1, URN1,
YPR170C, BSP1, GDB1, AQY1, YPR196W, YPR202W, PEX22, ACS1, FLC2, CLN3, CYC3, CDC19, CYS3, SWC3, SSA1, YAL004W, EFB1, VPS8, TFC3, NUP60, YAT1, YAR060C, YAR061W, YBL113C, YBL111C,
YBL109W, YBL100C, ATP1, BNA4, ILS1, SSA3, RPS8A, SEF1, YBL065W, PRX1, KIP1, COR1, YBL044W, ECM13, FUI1, PRE7, URA7, MRPL16, RIB1, HEK2, SHE1, PET9, YBL029C-A, YBL029W, RPL19B,
ACH1, RRN6, FMT1, DSF2, GAL10, GAL1, REG2, YRO2, TIP1, BAP2, HSP26, RDH54, SLM4, ECM33, RPG1, UBC4, TEC1, RPL19A, YBR085C-A, ARG3, PRY1, PRY3, ICS3, NET1, YJL052C-A,
TDH1, UBX6, SDH9, NUP192, YPR204W, YBR219C, COQ21, YBR298C-A, YCR024C-B, YCR108C, YDR246W-A, YDR316W-B, LYS20, YDR524C-B, YER188C-A, YGL007C-A, YAR010C, YGR035W-A, YGR121W-A, YGR146C-A, YHR007C-A, YIL171W, DPI8, YLR157C-B, YLR157C-C,
YLR156C-A, YLR154W-E, YLR154W-F, TAR1, YLR154W-B, YLR154C-H, YLR154C-G, RRT15, YML045W, YLR466C-B, YML100W-A, GIP2, CMC4, YMR272W-B, YNL277W-A, YNL042W-B, YOR032W-A, YOR316C-A, YOR394C-A, YRF1-8, COA2, SPO24, YBR072C-A, YJL047C-A, YDR210C-D,
YGR161W-C, YHR213W-B, YLR159C-A, NAG1, YLR157W-E, YDL022C-A, YER190C-B, YJL077W-A, MRA1, YPR170W-B

Northern blot - wt vs TF mutant (indirect evidence; Simon 1999, PMID 10048026). Strain S288c. Condition: Heat shock. Genes negatively regulated (1):
UBI4

lacZ - wt vs TF mutant (indirect evidence; Navarro-Aviño 1999, PMID 10407263). Strain W303-1A. Condition: YPD medium, exponential phase; 2h incubation with 1M KCl. Genes positively regulated (2):
ALD3, ALD2

Northern blot - wt vs TF mutant (indirect evidence; Garay-Arroyo 1999, PMID 10407268). Strain S288c. Condition: 0,4M NaCl 30min. Genes positively regulated (2):
GRE3, GRE1

Northern blot - wt vs TF mutant (indirect evidence; Rep 1999, PMID 10409737). Strain S288c. Condition: Heat Shock 30ºC - 37ºC 60min. Genes positively regulated (1):
GPD1

Northern blot - wt vs TF mutant (indirect evidence; Rep 1999, PMID 10409737). Strain S288c. Condition: 0,7M NaCl 45min. Genes positively regulated (1):
GPP2

Northern blot - wt vs TF mutant (indirect evidence; Rep 1999, PMID 10409737). Strain S288c. Condition: 0,7M NaCl 60min. Genes positively regulated (1):
HSP12

Northern blot - wt vs TF mutant (indirect evidence; Rep 1999, PMID 10409737). Strain S288c. Condition: Heat Shock 30ºC - 37ºC 20min. Genes positively regulated (1):
CTT1

Proteomics - wt vs TF mutant (indirect evidence; Boy-Marcotte 1999, PMID 10411744). Strain W303-A. Condition: Heat-shock: Exponential-phase cells shifted from 25C to 38C. Genes positively regulated (20):
TKL2, TPS1, ARA1, GLK1, ALD5, HSP12, HXK1, CTT1, SOD2, MDH1, UGP1, CCP1, TFS1, DAK1, PGM2, ALD2, DDR48, WTM1, GAL1, HSP26

lacZ - wt vs TF mutant (indirect evidence; Tadi 1999, PMID 10590462). Strain S288c. Condition: Diauxic shift; Late-exponential phase cells cultivated in YNB growth medium (0·17% yeast nitrogen base, 0·5% ammonium sulphate and 2% glucose). Genes positively regulated (15):
APE3, GLK1, AGP1, HXK1, GUT2, RNR3, APE2, FPS1, TPS3, MDH2, DCS2, GAC1, PYK2, SUR1, GPH1

Northern blot - wt vs TF mutant (indirect evidence; Puig 2000, PMID 10641036). Strain S288c. Condition: Exponential-phase cells cultivated in YPD supplemented with 0.4% NaCl. Genes positively regulated (8):
HSP30, RTN2, SPI1, SOL4, MSC1, NNR1, YNL194C, HSP26

lacZ - wt vs TF mutant (indirect evidence; Zähringer 2000, PMID 10652100). Strain S288c. Condition: Heat shock. Genes positively regulated (1):
NTH1

lacZ - wt vs TF mutant (indirect evidence; Zähringer 2000, PMID 10652100). Strain S288c. Condition: Osmotic stress. Genes positively regulated (1):
NTH1

Microarray analysis - wt vs TF mutant (indirect evidence; Rep 2000, PMID 10722658). Strain S288c. Genes regulated, sign not stated (3):
EMI1, TSL1, CWC27

lacZ - wt vs TF mutant (indirect evidence; Tsujimoto 2000, PMID 10960096). Strain S288c. Condition: oxidative stress (cells treated with t-BHP / t-butyl hydroperoxide for 6h); grown in YPD medium. Genes positively regulated (1):
DOG2

Microarray analysis - wt vs TF mutant (indirect evidence; Gasch 2000, PMID 11102521). Strain DBY7286. Condition: YPD 37.C (20 min ). Genes positively regulated (2):
APE1, GRE2

Microarray analysis - wt vs TF mutant (indirect evidence; Causton 2001, PMID 11179418). Strain S288c. Condition: YPD medium + 0,05M succinic acid, pH 4,0. Genes positively regulated (30):
SSE2, GRX1, HSP30, HSP42, HSP78, GRX2, SSA4, SPI1, HSP12, LST7, CTT1, RIM4, SOD2, HSP104, APC9, YLR126C, RSO55, YLR294C, USA1, YNL146W, HRD1, SSP2, OSW1, GPN2, CAF20,
SPO7, ERP2, SSA1, HSP26, KHA1

Northern blot - wt vs TF mutant (indirect evidence; Amorós 2001, PMID 11260469). Strain S288c. Condition: Carbon source starvation. Genes positively regulated (2):
HSP12, CTT1

Northern blot - wt vs TF mutant (indirect evidence; Amorós 2001, PMID 11260469). Strain S288c. Condition: Heat shock. Genes positively regulated (4):
HSP12, CTT1, HSP104, HSP26

Northern blot - wt vs TF mutant (indirect evidence; Amorós 2001, PMID 11260469). Strain S288c. Condition: Osmotic stress. Genes positively regulated (4):
HSP12, CTT1, HSP104, HSP26

Northern blot - wt vs TF mutant (indirect evidence; Amorós 2001, PMID 11260469). Strain S288c. Condition: oxidative stress. Genes positively regulated (4):
HSP12, CTT1, HSP104, HSP26

Northern blot - wt vs TF mutant (indirect evidence; Rep 2001, PMID 11401713). Strain W303-1A. Condition: Osmotic shock; 0.8 M NaCl added  to cells grown in YPD medium to mid-exponential phase. Genes negatively regulated (1):
AHP1

Northern blot - wt vs TF mutant (indirect evidence; Rep 2001, PMID 11401713). Strain W303-1A. Condition: Oxidative stress; 0.1 mM H2O2 added to cells grown in YPD medium to mid-exponential phase. Genes negatively regulated (2):
AHP1, GRE2

RT-PCR - wt vs TF mutant (indirect evidence; Hong 2002, PMID 11821410). Strain S288c. Condition: double Δmsn2,3 mutant; post-diauxic shift. Genes positively regulated (1):
TSA2

Northern blot - wt vs TF mutant (indirect evidence; Monteiro 2002, PMID 11827753). Strain W303-1A. Condition: Cells grown in YP medium with 2% raffinose or 2% glycerol/ethanol. Genes positively regulated (1):
PRX1

2D electrophoresis (WT vs msn2DELTAmsn4DELTAyap1DELTA triple mutant) (indirect evidence; Hasan 2002, PMID 12100562). Strain YPH98. Condition: Oxidative stess; cells grown in YNB medium to exponential phase exposed to 0.5 mM H2O2 for 30 min. Genes positively regulated (18):
TKL2, TPS1, ARA1, GLK1, GRX1, CDC48, PST2, ALD5, HSP12, PNC1, CTT1, CPA2, UBA1, UGP1, TFS1, PGM2, OYE3, OLA1

lacZ - wt vs TF mutant (indirect evidence; Wong 2003, PMID 12614847). Strain S288c. Condition: Oxidative stress, Exponential-phase cells cultivated in SC medium supplemented with 0.5 mM H2O2. Genes positively regulated (1):
TSA2

lacZ - wt vs TF mutant (indirect evidence; Unnikrishnan 2003, PMID 12697770). Strain S288c. Condition: SD medium stationary phase. Genes positively regulated (1):
GSY1

Northern blot - wt vs TF mutant (indirect evidence; Aranda 2003, PMID 12794936). Strain S288c. Condition: Acetaldehyde stress; Exponential-phase cells cultivated for 1 h in YPD supplemented with 1 g/L acetaldehyde. Genes positively regulated (4):
ALD3, ALD2, ALD4, HSP26

Microarray analysis - wt vs TF mutant (indirect evidence; Schüller 2004, PMID 14617816). Strain W303 msn2 msn4. Condition: YPD medium, 30.C,cell were grown until an OD600 of 1-1.1 and then supplemented with 8mM potassium sorbate. Genes positively regulated (2):
YBR134W, TFS1

RT-PCR - wt vs TF mutant (indirect evidence; Geng 2004, PMID 14685262). Strain S288c. Condition: YEP + 0.05% destrose + 2% raffinose. Genes positively regulated (1):
SUC2

 (Seppä 2004, PMID 15049822). Strain S288c. Genes regulated, sign not stated (1):
HSP104

Northern blot - wt vs TF mutant (indirect evidence; Kandror 2004, PMID 15053871). Strain S288c. Condition: Cold stress; Cells cultivated for 24h at 0ºC in YP growth medium with galactose as carbon source. Genes positively regulated (3):
TPS1, TPS2, HSP104

Northern blot - wt vs TF mutant (indirect evidence; Kandror 2004, PMID 15053871). Strain S288c. Genes regulated, sign not stated (3):
HSP42, SSA4, HSP12

lacZ - wt vs TF mutant (indirect evidence; Enjalbert 2004, PMID 15221454). Strain S288c. Condition: diauxic shift. Genes positively regulated (1):
GSY2

Microarray analysis - wt vs TF mutant (indirect evidence; Cameroni 2004, PMID 15300954). Strain S288c. Genes regulated, sign not stated (4):
SOL4, IMP2, ERR1, CIT3

lacZ - wt vs TF mutant (indirect evidence; Monteiro 2004, PMID 15598536). Strain S288c. Condition: cells grown in synthetic glucose medium shifted to synthetic glycerol or ethanol medium (8h). Genes positively regulated (1):
PRX1

Microarray analysis - wt vs TF mutant (indirect evidence; Lenssen 2005, PMID 15601868). Strain PEY78. Condition: YPD medium; the cultures were grown until glucose was exhausted in the medium, and diauxic shift samples were harvested 30 min after glucose exhaustion. Genes positively regulated (25):
ATG42, SAF1, MDH3, ITR1, DSF1, FCY22, SHC1, PCP1, CLD1, STP2, YHR033W, FLO5, YIR043C, YJL225C, AVT3, MRS4, XYL2, MSL5, TFS1, NDI1, AIM33, ESBP6, ATH1, SSA3, IML2

Northern blot - wt vs TF mutant (indirect evidence; Yamamoto 2005, PMID 15647283). Strain S288c. Condition: YPD medium 39ºC (heat shock). Genes positively regulated (5):
CTT1, HXT5, PGM2, ALD3, PNS1

Northern blot - wt vs TF mutant (indirect evidence; Aguilera 2005, PMID 15773992). Strain W303-1A. Condition: Cells were grown until mid-exponential phase (OD600= 0.4-0.6) and then methylglyoxal was added to a final concentration of 4 mM. Genes positively regulated (3):
GPD1, GRE3, GLO1

Microarray analysis - wt vs TF mutant (indirect evidence; Lai 2005, PMID 15870279). Strain S288c. Condition: SSGal-TEA medium + anaerobiosis (0,04 generations). Genes negatively regulated (17):
SAF1, PEX5, PEX10, HLR1, ICL1, SAP4, ATE1, ECT1, RGI2, NAS2, AQR1, FUM1, PXA1, IDI1, SDD4, BI2, SEC17

Microarray analysis - wt vs TF mutant (indirect evidence; Lai 2005, PMID 15870279). Strain S288c. Condition: SSGal-TEA medium + anaerobiosis (2 generations). Genes positively regulated (26):
GGC1, MRPL1, ERG28, ALD5, YHB1, MAS2, PCL5, MSN4, SOF1, EMA19, NMA1, CSR1, MSN2, MME1, ERG2, TPS3, HPF1, MSC6, YPL247C, COX11, CQD1, ISM1, MET31, LSP1, MRX21,
ATP20

Microarray analysis - wt vs TF mutant (indirect evidence; Lai 2005, PMID 15870279). Strain S288c. Condition: SSGal-TEA medium. Genes negatively regulated (5):
YGR067C, RAD53, ISU1, HOS3, ALD6

Microarray analysis - wt vs TF mutant (indirect evidence; Lai 2005, PMID 15870279). Strain S288c. Condition: SSGal-TEA medium. Genes positively regulated (5):
PDC1, ATF1, GYP5, DBP1, IRC15

lacZ - wt vs TF mutant (indirect evidence; Gatti 2005, PMID 15922872). Strain S288c. Condition: acidic shock. Genes positively regulated (1):
RGD1

RT-PCR - wt vs TF mutant (indirect evidence; Bourges 2005, PMID 15967791). Strain S288c. Condition: Myxothiazol - Cells were cultivated in YPGal for 7 h and 50 min. Acetoin or acetaldehyde were added at concentrations of 10 mM, and the cells were incubated for 10 min. 8 M myxothiazol was then added, and the cells were incubated for another 10 min. Genes positively regulated (1):
CTT1

Northern blot - wt vs TF mutant (indirect evidence; Barreto 2006, PMID 16936141). Strain W303-1A. Condition: Cells were grown in YPD medium until a concentration of 1.5E07 cells per mL then 0.2 mM 1-chloro-2,4-dinitrobenzene (CDNB) was added and samples obtained after 30 min. Genes positively regulated (1):
GTO1

Northern blot - wt vs TF mutant (indirect evidence; Barreto 2006, PMID 16936141). Strain W303-1A. Condition: Cells were grown in YPD medium until a concentration of 1.5E07 cells per mL then 2.5 mM diamide was added and samples obtained after 30 min. Genes positively regulated (2):
GTO1, ECM4

Northern blot - wt vs TF mutant (indirect evidence; Barreto 2006, PMID 16936141). Strain W303-1A. Condition: Cells were grown in YPD medium until a concentration of 1.5E07 cells per mL then 2.5 mM diamide was added and samples obtained after 60 min. Genes positively regulated (2):
GTO1, ECM4

Northern blot - wt vs TF mutant (indirect evidence; Barreto 2006, PMID 16936141). Strain W303-1A. Condition: Cells were grown in SC medium until a concentration of 1.5E07 cells per mL then 5 microg/mL CdCl2 was added and samples obtained after 30 min. Genes positively regulated (1):
ECM4

Northern blot - wt vs TF mutant (indirect evidence; Barreto 2006, PMID 16936141). Strain W303-1A. Condition: Cells were grown in SC medium until a concentration of 1.5E07 cells per mL then 5 microg/mL CdCl2 was added and samples obtained after 60 min. Genes positively regulated (1):
ECM4

Northern blot - wt vs TF mutant (indirect evidence; Barreto 2006, PMID 16936141). Strain W303-1A. Condition: Cells were grown in YPD medium until a concentration of 1.5E07 cells per mL then 1 mM t-BOOH was added and samples obtained after 30 min. Genes positively regulated (2):
ECM4, GTO3

Northern blot - wt vs TF mutant (indirect evidence; Barreto 2006, PMID 16936141). Strain W303-1A. Condition: Cells were grown in YPD medium until a concentration of 1.5E07 cells per mL then 1 mM t-BOOH was added and samples obtained after 60 min. Genes positively regulated (1):
GTO3

Enzyme activity - wt vs TF mutant (indirect evidence; Kupchak 2007, PMID 17553578). Strain S288c. Condition: diauxic shift in iron-replete medium. Genes positively regulated (1):
FET3

RT-PCR - wt vs TF mutant (indirect evidence; Yamamoto 2007, PMID 17586717). Strain S288c. Condition: Diamide. Genes positively regulated (1):
CTT1

Western blot - wt vs TF mutant (indirect evidence; Schüller 2007, PMID 17881724). Strain S288c. Condition: 50 ug/mL lysoPC. Genes positively regulated (1):
PDR15

lacZ - wt vs TF mutant (indirect evidence; Medvedik 2007, PMID 17914901). Strain S288c. Condition: YPD medium; mid-log phase. Genes positively regulated (1):
PNC1

GFP - wt vs TF mutant (indirect evidence; Coleman 2008, PMID 18078295). Strain S288c. Condition: 35% Ficoll. Genes negatively regulated (1):
SSA4

GFP - wt vs TF mutant (indirect evidence; Coleman 2008, PMID 18078295). Strain S288c. Condition: 25% Ficoll. Genes negatively regulated (1):
RPL34B

RT-PCR - wt vs TF mutant (indirect evidence; Bandhakavi 2008, PMID 18270585). Strain n/a. Condition: wt versus TF mutant YPD media 25.C mid exp cells. Genes negatively regulated (2):
GSY1, GSY2

Northern blot - wt vs TF mutant (indirect evidence; Melamed 2008, PMID 18495938). Strain S288c. Condition: Osmotic stress; Exponential phase cells cultivated in YPD growth medium supplemented with1 M NaCl. Genes positively regulated (4):
GPD1, HSP12, BTN2, MBF1

Northern blot - wt vs TF mutant (indirect evidence; Izquierdo 2008, PMID 18503006). Strain W303-1A. Condition: YEPD medium + 0.2 M CaCl2, 0.6 M NaCl, or 1 mM t-BOOH. Genes positively regulated (1):
GRX6

Northern blot - wt vs TF mutant (indirect evidence; Izquierdo 2008, PMID 18503006). Strain W303-1A. Condition: YEPD medium +  0.6 M NaCl, or 1 mM t-BOOH. Genes positively regulated (1):
GRX7

lacZ - wt vs TF mutant (indirect evidence; Kupchak 2008, PMID 18625204). Strain BY4742. Condition: Low Iron Medium (LIM). Genes positively regulated (1):
ZRT1

lacZ - wt vs TF mutant (indirect evidence; Kupchak 2008, PMID 18625204). Strain BY4742. Condition: Low Zinc Medium (LZM). Genes positively regulated (1):
FET3

lacZ - wt vs TF mutant (indirect evidence; Hollenbach 2008, PMID 18625205). Strain S288c. Condition: CSM medium w/o Fe3+. Genes positively regulated (1):
ZRT1

lacZ - wt vs TF mutant (indirect evidence; Wilson 2008, PMID 18625207). Strain S288c. Condition: CSM medium. Genes positively regulated (1):
ZRT1

RT-PCR - wt vs TF mutant (indirect evidence; Berry 2008, PMID 18753408). Strain BY4741. Condition: YPD+0.7 M NaCl 45min. Genes positively regulated (5):
TPS2, SDH6, ATG33, ICY1, DDR2

RT-PCR - wt vs TF mutant (indirect evidence; Berry 2008, PMID 18753408). Strain BY4741. Condition: YPD e 30-37.C heat shock 15min. Genes positively regulated (2):
TPS2, DDR2

Microarray analysis - wt vs TF mutant (indirect evidence; Berry 2008, PMID 18753408). Strain BY4741. Condition: YPD+0.7 M NaCl 45min. Genes positively regulated (1):
STE2

Microarray analysis - wt vs TF mutant (indirect evidence; Berry 2008, PMID 18753408). Strain BY4741. Condition: YPD e 30-37.C heat shock 15min. Genes positively regulated (1):
STE2

Microarray analysis - wt vs TF mutant (indirect evidence; Capaldi 2008, PMID 18931682). Strain S288c. Condition: YPD medium containing 0,8M glucose (glucose "osmotic" stress). Genes negatively regulated (2):
HXT2, SFG1

Microarray analysis - wt vs TF mutant (indirect evidence; Kelley 2009, PMID 19503593). Strain BY4741. Condition: YPD 30.C 0.1 mM H2O2. Genes positively regulated (26):
VVS1, PST2, TSA2, IZH1, GRX2, HSP31, FRD1, HXK1, OLE1, PCP1, SOD2, RNR3, IRC24, GSH1, NNR2, MRS4, CCP1, ECM4, AHP1, HUG1, YMR090W, GRE2, ALD4, HSP82, PRX1,
HSP26

lacZ - wt vs TF mutant (indirect evidence; Takatsume 2010, PMID 20121702). Strain S288c. Condition: YP + FK506. Genes positively regulated (1):
GPX1

Microarray analysis - wt vs TF mutant (indirect evidence; Reimand 2010, PMID 20385592). Strain S288c. Condition: YPD medium; mid-log phase. Genes negatively regulated (2):
MMS4, YIR020W-A

lacZ - wt vs TF mutant (indirect evidence; Wawrzycka 2010, PMID 20846144). Strain S288c. Condition: SD medium +CdCl2. Genes negatively regulated (1):
VMR1

RT-PCR - wt vs TF mutant (indirect evidence; Watanabe 2011, PMID 21131516). Strain S288c. Condition: Sake mash on day 5. Genes positively regulated (12):
TKL2, TPS1, TPS2, SSA4, HSP12, CTT1, SOD2, HSP104, GSY2, ALD3, ALD2, SSA3

Microarray analysis - wt vs TF mutant (indirect evidence; Casado 2011, PMID 21749328). Strain S288c. Condition: 10 min shift to pH=8. Genes negatively regulated (12):
SUL1, GAL3, DEG1, MSP1, VHT1, BTN2, PEX21, YHL041W, YIL012W, BOP2, YNL276C, GAL1

Microarray analysis - wt vs TF mutant (indirect evidence; Casado 2011, PMID 21749328). Strain S288c. Condition: 30 min shift to pH=8. Genes positively regulated (19):
GLC3, GSY1, SAM35, YIR016W, RPS22A, OPI3, VBA5, PAU18, RCE1, YNL034W, IMA2, RPL25, YOL075C, RIB2, RPS10A, PYK2, SUE1, FUI1, HSP26

GFP - wt vs TF mutant (indirect evidence; Sadeh 2011, PMID 21757539). Strain S288c. Condition: SC medium; mid-log phase. Genes positively regulated (2):
TPS2, HSP12

Western blot - wt vs TF mutant (indirect evidence; Flom 2012, PMID 22461145). Strain S288c. Condition: YPD medium; mid-log phase. Genes positively regulated (1):
HBT1

Northern blot - wt vs TF mutant (indirect evidence; Cardona 2012, PMID 22610976). Strain S288c. Condition: pos diauxic phase. Genes positively regulated (1):
SPI1

Western blot - wt vs TF mutant (indirect evidence; Ohdate 2012, PMID 22659048). Strain S288c. Condition: YPOT medium (1% yeast extract, 2% peptone, 0.2% oleic acid, and 0.2% Tween 40). Genes positively regulated (1):
GPX1

Microarray analysis - wt vs TF mutant (indirect evidence; Weiner 2012, PMID 22912562). Strain S288c. Condition: Diamide exposure-45min. Genes negatively regulated (2):
FUS1, SNZ1

Microarray analysis - wt vs TF mutant (indirect evidence; Weiner 2012, PMID 22912562). Strain S288c. Condition: Diamide exposure-90min. Genes positively regulated (2):
TSA2, GPH1

Microarray analysis - wt vs TF mutant (indirect evidence; Weiner 2012, PMID 22912562). Strain S288c. Condition: YPD medium; mid-log phase. Genes negatively regulated (2):
STL1, HXT1

Microarray analysis - wt vs TF mutant (indirect evidence; Weiner 2012, PMID 22912562). Strain S288c. Condition: Diamide exposure-45min. Genes positively regulated (6):
GLC3, CTT1, RTC3, OM45, MSC1, ALD3
